Curated chemical-gene interactions, Comparative Toxicogenomics Database
Organism: Rattus norvegicus

Effects on cell and tissue processes:
- the compound results in increased evoked excitatory postsynaptic potential, in CA1 Region, Hippocampal, Pyramidal Cells (PMID 34536444)

Compound: methylserine phosphate (MeSH C120877)
